Reaction: 2 acetone + 2 6-chloro-1,3,5-triazine-2,4-diamine = 2 deethylatrazine + O2
Mass and charge balanced.
Compounds:
- acetone (MNXM398; chebi:15347), C3H6O, charge 0, SMILES CC(C)=O
- 6-chloro-1,3,5-triazine-2,4-diamine (MNXM5564; chebi:27726), C3H4ClN5, charge 0, SMILES NC1=NC(N)=NC(Cl)=N1
- deethylatrazine (MNXM5709; chebi:28212), C6H10ClN5, charge 0, SMILES CC(C)NC1=NC(N)=NC(Cl)=N1
- O2 (MNXM735438; chebi:15379), O2, charge 0, SMILES O=O

The same reaction in each source database:
- KEGG: 2 Deethylatrazine + Oxygen <=> 2 Deisopropyldeethylatrazine + 2 Acetone
- ModelSEED: O2 + 2 Deethylatrazine = 2 Acetone + 2 Deisopropyldeethylatrazine

Names: R05568
EC numbers: 1.14.15.-
Source identifiers: KEGG R05568, ModelSEED rxn03854
MetaNetX MNXR109687
